MNXR97853: Enoyl-[acyl-carrier-protein] reductase (NADH) (n-C14:1)

Reaction: NADH + Trans-3-cis-7-myristoleoyl-[acyl-carrier protein] = Cis-tetradec-7-enoyl-[acyl-carrier protein] (n-C14:1) + NAD(+)
Not balanced or not checked.
Compounds:
- NADH (MNXM10; chebi:57945), C21H27N7O14P2, charge -2, SMILES NC(=O)C1=CN([C@@H]2O[C@H](COP(=O)([O-])OP(=O)([O-])OC[C@H]3O[C@@H](N4C=NC5=C4N=CN=C5N)[C@H](O)[C@@H]3O)[C@@H](O)[C@H]2O)C=CC1
- Trans-3-cis-7-myristoleoyl-[acyl-carrier protein] (MNXM5960; biggM:t3c7mrseACP), C25H43N2O8PS*, charge -1, SMILES [*]OP(=O)([O-])OCC(C)(C)C(O)C(=O)NCCC(=O)NCCSC(=O)CC=CCCC=CCCCCCC
- Cis-tetradec-7-enoyl-[acyl-carrier protein] (n-C14:1) (MNXM162426; biggM:tdeACP), C14H25OS*, charge 0, SMILES [*]SC(=O)CCCCCCC/C=C/CCCC
- NAD(+) (MNXM8; chebi:57540), C21H26N7O14P2, charge -1, SMILES NC(=O)C1=CC=C[N+]([C@@H]2O[C@H](COP(=O)([O-])OP(=O)([O-])OC[C@H]3O[C@@H](N4C=NC5=C4N=CN=C5N)[C@H](O)[C@@H]3O)[C@@H](O)[C@H]2O)=C1
EC numbers: 1.3.1.9 (enoyl-[acyl-carrier-protein] reductase (NADH))

The same reaction in each source database:
- BiGG EAR141x (Enoyl-[acyl-carrier-protein] reductase (NADH) (n-C14:1)): Nicotinamide adenine dinucleotide + Cis-tetradec-7-enoyl-[acyl-carrier protein] (n-C14:1) = H+ + Nicotinamide adenine dinucleotide - reduced + Trans-3-cis-7-myristoleoyl-[acyl-carrier protein]
